TRNA-queuosine biosynthesis in Dehalococcoides mccartyi (strain ATCC BAA-2100 / JCM 16839 / KCTC 5957 / BAV1)

Class: tRNA modification

Member: S-adenosylmethionine:tRNA ribosyltransferase-isomerase, gene queA (DehaBAV1_0722), UniProt A5FR63, EC 2.4.99.17
  7-aminomethyl-7-carbaguanosine(34) in tRNA + S-adenosyl-L-methionine = epoxyqueuosine(34) in tRNA + adenine + L-methionine + 2 H(+) [RHEA:32155]
  Location: Cytoplasm
  Function: Transfers and isomerizes the ribose moiety from AdoMet to the 7-aminomethyl group of 7-deazaguanine (preQ1-tRNA) to give epoxyqueuosine (oQ-tRNA).
  Evidence for the pathway: by sequence model
Member: Queuine tRNA-ribosyltransferase, gene tgt (DehaBAV1_0049), UniProt A5FSU3, EC 2.4.2.29
  7-aminomethyl-7-carbaguanine + guanosine(34) in tRNA = 7-aminomethyl-7-carbaguanosine(34) in tRNA + guanine [RHEA:24104]
  Cofactors: Zn(2+)
  Function: Catalyzes the base-exchange of a guanine (G) residue with the queuine precursor 7-aminomethyl-7-deazaguanine (PreQ1) at position 34 (anticodon wobble position) in tRNAs with GU(N) anticodons (tRNA-Asp, -Asn, -His and -Tyr). Catalysis occurs through a double-displacement mechanism. The nucleophile active site attacks the C1' of nucleotide 34 to detach the guanine base from the RNA, forming a covalent enzyme-RNA intermediate. The proton acceptor active site deprotonates the incoming PreQ1, allowing a nucleophilic attack on the C1' of the ribose to form the product. After dissociation, two additional enzymatic reactions on the tRNA convert PreQ1 to queuine (Q), resulting in the hypermodified nucleoside queuosine (7-(((4,5-cis-dihydroxy-2-cyclopenten-1-yl)amino)methyl)-7-deazaguanosine).
  Evidence for the pathway: by sequence model
